Receptor: Itgav+Itgb3
Organism: Mus musculus

Ligands in cell-cell communication lists:
- Fn1 (Fibronectin): listed by Baccin 2020, CellChatDB v2, LIANA mouse consensus; FN1 signalling; ecm-receptor; KEGG: mmu04512; ecm ligand; curators' verdict: correct; PMID 16988024
- Ibsp (Integrin-binding sialoprotein): listed by Baccin 2020, CellChatDB v2, LIANA mouse consensus; BSP signalling; ecm-receptor; KEGG: mmu04512; ecm ligand; curators' verdict: correct; PMID 16988024
- Spp1 (Osteopontin): listed by Baccin 2020, CellChatDB v2, LIANA mouse consensus; SPP1 signalling; secreted signaling; ecm ligand; curators' verdict: correct; PMID 21907263, 16988024
- Tnc (Tenascin): listed by Baccin 2020, CellChatDB v2, LIANA mouse consensus; TENASCIN signalling; ecm-receptor; KEGG: mmu04512; ecm ligand; curators' verdict: correct; PMID 16988024
- Vtn (Vitronectin): listed by Baccin 2020, CellChatDB v2, LIANA mouse consensus; VTN signalling; ecm-receptor; KEGG: mmu04512; ecm ligand; curators' verdict: correct; PMID 16988024
- Vwf (von Willebrand factor): listed by Baccin 2020, CellChatDB v2, LIANA mouse consensus; VWF signalling; ecm-receptor; KEGG: mmu04512; secreted ligand; curators' verdict: correct; PMID 16988024
- Angptl3 (Angiopoietin-related protein 3): listed by CellChatDB v2, LIANA mouse consensus; ANGPTL signalling; secreted signaling; PMID 11877390
- Angptl4 (Angiopoietin-related protein 4): listed by CellChatDB v2, LIANA mouse consensus; ANGPTL signalling; secreted signaling; PMID 30049845
- Comp (Cartilage oligomeric matrix protein): listed by CellChatDB v2, LIANA mouse consensus; THBS signalling; ecm-receptor; KEGG: mmu04512
- Dmp1 (Dentin matrix acidic phosphoprotein 1): listed by CellChatDB v2, LIANA mouse consensus; DMP1 signalling; ecm-receptor; KEGG: mmu04512
- Fcer2a: listed by CellChatDB v2, LIANA mouse consensus; CD23 signalling; cell-cell contact; PMID 10037797
- Igf1 (Insulin-like growth factor 1): listed by CellChatDB v2, LIANA mouse consensus; IGF signalling; secreted signaling; PMID 28190785, 28873464
- Igf2 (Insulin-like growth factor 2): listed by CellChatDB v2, LIANA mouse consensus; IGF signalling; secreted signaling; PMID 28190785, 28873464
- L1cam (Neural cell adhesion molecule L1): listed by CellChatDB v2, LIANA mouse consensus; L1CAM signalling; cell-cell contact; PMID 9396761
- Postn (Periostin): listed by CellChatDB v2, LIANA mouse consensus; PERIOSTIN signalling; secreted signaling; PMID 26721738
- Ptn (Pleiotrophin): listed by CellChatDB v2, LIANA mouse consensus; PTN signalling; secreted signaling; PMID 28356350, 25620911
- Thbs1 (Thrombospondin-1): listed by CellChatDB v2, LIANA mouse consensus; THBS signalling; ecm-receptor; KEGG: mmu04512
- Thbs2 (Thrombospondin-2): listed by CellChatDB v2, LIANA mouse consensus; THBS signalling; ecm-receptor; KEGG: mmu04512
- Thbs3 (Thrombospondin-3): listed by CellChatDB v2, LIANA mouse consensus; THBS signalling; ecm-receptor; KEGG: mmu04512
- Thbs4 (Thrombospondin-4): listed by CellChatDB v2, LIANA mouse consensus; THBS signalling; ecm-receptor; KEGG: mmu04512
- Thy1 (Thy-1 membrane glycoprotein): listed by CellChatDB v2, LIANA mouse consensus; THY1 signalling; cell-cell contact; PMID 29212879, 18346467
- Tnn (Tenascin-N): listed by CellChatDB v2, LIANA mouse consensus; TENASCIN signalling; ecm-receptor; KEGG: mmu04512
- Tnr (Tenascin-R): listed by CellChatDB v2, LIANA mouse consensus; TENASCIN signalling; ecm-receptor; KEGG: mmu04512
- Tnxb: listed by CellChatDB v2, LIANA mouse consensus; TENASCIN signalling; ecm-receptor; KEGG: mmu04512
- Ctgf: listed by Baccin 2020; GrowthFactor; ecm ligand; curators' verdict: correct; PMID 16988024
- Cx3cl1 (Fractalkine): listed by Baccin 2020; Chemokine; membrane ligand; curators' verdict: correct; PMID 23125415
- Cyr61: listed by Baccin 2020; ecm ligand; curators' verdict: correct; PMID 16988024
- Edil3 (EGF-like repeat and discoidin I-like domain-containing protein 3): listed by Baccin 2020; secreted ligand; curators' verdict: correct; PMID 25980764
- Fbn: listed by Baccin 2020; ecm ligand; curators' verdict: correct; PMID 16988024
- Fgg (Fibrinogen gamma chain): listed by Baccin 2020; ecm ligand; curators' verdict: correct; PMID 16988024
- Icam4 (Intercellular adhesion molecule 4): listed by Baccin 2020; membrane ligand; curators' verdict: correct; PMID 16988024
- Mfge8 (Lactadherin): listed by Baccin 2020; ecm ligand; curators' verdict: correct; PMID 16988024
- Mmp2 (72 kDa type IV collagenase): listed by Baccin 2020; ecm ligand; curators' verdict: correct; PMID 16988024
- Nrg1 (Pro-neuregulin-1, membrane-bound isoform): listed by CellChatDB v2; NRG signalling; secreted signaling; PMID 20682778
- Pecam-1: listed by Baccin 2020; membrane ligand; curators' verdict: correct; PMID 16988024
- Tgfb1 (Transforming growth factor beta-1 proprotein): listed by Baccin 2020; Cytokine; secreted ligand; curators' verdict: correct; PMID 27761847
- Thbs|Thbs5: listed by Baccin 2020; ecm ligand; curators' verdict: correct; PMID 16988024